EC 2.7.3.9, phosphoenolpyruvate---protein phosphotransferase (SABIO-RK enzyme)
Other names: phosphoenolpyruvate:protein-L-histidine Npi-phosphotransferase; phosphoenolpyruvate sugar phosphotransferase enzyme I; phosphopyruvate-protein factor phosphotransferase; phosphopyruvate-protein phosphotransferase; sugar-PEP phosphotransferase enzyme I; phosphoenolpyruvate:protein-L-histidine N-pros-phosphotransferase
Class: Transferases > Transferring phosphorous-containing groups > Phosphotransferases with a nitrogenous group as acceptor

Reactions measured:
- Phosphoenolpyruvate + Protein histidine <-> Pyruvate + Protein N-phosphohistidine
- Protein histidine + (E)-3-Chloro-phosphoenolpyruvate <-> Protein N-phosphohistidine + 3-Chloropyruvate
- Protein histidine + (Z)-3-Methyl-phosphoenolpyruvate <-> Protein N-phosphohistidine + 2-Oxobutyrate
- Protein histidine + (Z)-3-Fluoro-phosphoenolpyruvate <-> Protein N-phosphohistidine + 3-Fluoropyruvate
- Protein histidine + (Z)-3-Chloro-phosphoenolpyruvate <-> Protein N-phosphohistidine + 3-Chloropyruvate
- Protein N-phosphohistidine + 3-Hydroxypyruvate <-> Protein histidine + 3-Hydroxy-2-(Phosphonooxy)-2-propenoate